A novel KRAS-initiated pathway leading to the activation of VMP1 in cancer cells
Novel AKT1-GLI3-VMP1 Pathway Mediates KRAS Oncogene-induced Autophagy in Cancer Cells . Andrea E. Lo Ré, et al. J Biol Chem. 2012 Jul 20;287(30):25325-25334. PMC3408195, F9

Schematic representation of a novel KRAS-initiated pathway leading to the activation of VMP1 in cancer cells.

Text mining of the figure suggests these Homo sapiens genes: KRAS, AKT1, GLI3, VMP1
